Protein complexes predicted from mass spectrometry experiments, hu.MAP 3.0, confidence level 1 of 6 (1 is the highest)
Organism: Homo sapiens

Complex 02960.1: COBLL1, PACSIN1, THG1L, PACSIN2
Complex 02961.1: IFIT3, IFIT2, IFIT1, PHACTR4
Complex 02962.1: LRRC57, LRRC40
Complex 02963.1: SMYD5, LAMTOR1, SLC38A9, RRAGC, RRAGD, LAMTOR2
Complex 02964.1: PRR5, GIMAP1
Complex 02965.1: B3GALT2, IGF2R, PPT1, ABCE1, DSC2, NEU1, LGMN
Complex 02966.1: SESTD1, HSF4
Complex 02967.1: DPH3, SERGEF
Complex 02968.1: ITGA2, ITGA3
Complex 02969.1: ANGPTL7, CHST9, EDEM2
Complex 02970.1: SGO2, ZBTB21
Complex 02971.1: SMTNL2, DRC5
Complex 02972.1: NKAPD1, PRPF38A
Complex 02973.1: DNMT1, RTF2
Complex 02974.1: FBXL4, CNPY2
Complex 02975.1: UBE2D3, RNF25
Complex 02976.1: CHEK1, HVCN1, NAT9
Complex 02977.1: FAM9C, TRIM5, NINL
Complex 02978.1: HK1, GCK, HK2, HK3
Complex 02979.1: UBAP2L, UBAP2
Complex 02980.1: SYMPK, CPEB1
Complex 02981.1: ELAPOR2, ARMH4
Complex 02982.1: PRKCZ, BEGAIN, PARD6A
Complex 02983.1: UQCRQ, MT-CYB, UQCRB, UQCR10
Complex 02984.1: FOXS1, IGFBP5, PPP2R2A, PPP2R2B, IER5L, PPP2R2D, FBXL16, FOXC2, RAB11FIP5, CDCA4, SERTAD1
Complex 02985.1: NME6, PIGY, RPUSD3, MCAT, RCC1L, NGRN, FASTKD2
Complex 02986.1: DST, NCKIPSD
Complex 02987.1: TSPAN1, SNX13
Complex 02988.1: KCNJ12, TMEM168, KCNMB3
Complex 02989.1: MCM9, MCM8
Complex 02990.1: TLR1, ALDH16A1, DERA
Complex 02991.1: PLOD2, PLOD3, COL5A2, COL4A2, COL5A1, COL18A1, COL9A3, COL9A2, COL13A1, COLGALT1, RITA1, COL21A1, COLEC11, C1QTNF3
Complex 02992.1: LY6H, TGFB2
Complex 02993.1: DMD, UTRN, SNTB2, TAGAP, SNTG1, SNTG2
Complex 02994.1: PHLPP1, USP46
Complex 02995.1: CYP4B1, NLRP10
Complex 02996.1: TTC31, ACRBP, FN3KRP
Complex 02997.1: SNN, SORD, TES
Complex 02998.1: TDRD7, PIMREG
Complex 02999.1: HDGF, HDGFL2
